Curated model of A. baumannii AB5075 (BioModels MODEL2406250009): Reactions with no subsystem (part 1 of 6)
Organism: Acinetobacter baumannii AB5075
722 reactions and 348 genes.

- H+ + Nicotinamide adenine dinucleotide - reduced + 2-Dehydro-D-gluconate → D-Gluconate + Nicotinamide adenine dinucleotide in the cytosol. 2-dehydro-D-gluconate reductase (NADH), encoded by ABUW_1449. Rhea 27910, 27911; MetaNetX MNXR94783.
- 5-Dehydro-D-gluconate + H+ + Nicotinamide adenine dinucleotide phosphate - reduced ⇌ D-Gluconate + Nicotinamide adenine dinucleotide phosphate in the cytosol. 5-dehydro-D-gluconate reductase (EC 1.1.1.69, 1.1.1.-), encoded by ABUW_2950. Rhea 23936, 23937; KEGG R01740; MetaNetX MNXR95065.
- H2O + (S)-3-Hydroxyisobutyryl-CoA → Coenzyme A + H+ + 3-Hydroxy-2-methylpropanoate in the cytosol. 3-hydroxyisobutyryl-CoA hydrolase (EC 3.1.2.4), encoded by ABUW_3307. MetaNetX MNXR137943.
- Nicotinamide adenine dinucleotide + 3-Hydroxy-2-methylpropanoate → H+ + Nicotinamide adenine dinucleotide - reduced + (S)-Methylmalonate semialdehyde in the cytosol. 3-hydroxyisobutyrate dehydrogenase (EC 1.1.1.35), encoded by ABUW_3782. MetaNetX MNXR100633.
- Acetoacetyl-ACP + H+ + Nicotinamide adenine dinucleotide phosphate - reduced ⇌ (3R)-3-Hydroxyacyl-[acyl-carrier protein] + Nicotinamide adenine dinucleotide phosphate in the cytosol. 3-oxoacyl-[acyl-carrier-protein] reductase (n-C4:0) (EC 1.1.1.100), encoded by ABUW_2930 or ABUW_1967 or ABUW_1863 or ABUW_2413 or ABUW_3108. MetaNetX MNXR94950.
- (3R)-3-Hydroxyacyl-[acyl-carrier protein] → But-2-enoyl-[acyl-carrier protein] + H2O in the cytosol. 3-hydroxyacyl-[acyl-carrier-protein] dehydratase (n-C4:0) (EC 4.2.1.58), encoded by ABUW_1744. MetaNetX MNXR94885.
- But-2-enoyl-[acyl-carrier protein] + H+ + Nicotinamide adenine dinucleotide - reduced → Butyryl-ACP (n-C4:0ACP) + Nicotinamide adenine dinucleotide in the cytosol. Enoyl-[acyl-carrier-protein] reductase (NADH) (n-C4:0) (EC 2.3.1.-), encoded by ABUW_2474 or ABUW_3365. MetaNetX MNXR97863.
- Butyryl-ACP (n-C4:0ACP) + H+ + Malonyl-[acyl-carrier protein] → 3-Oxohexanoyl-[acyl-carrier protein] + Acyl carrier protein + CO2 in the cytosol. 3-oxoacyl-[acyl-carrier-protein] synthase (n-C6:0) (EC 2.3.1.86), encoded by ABUW_2717 or ABUW_3065. MetaNetX MNXR94963.
- Acyl carrier protein + ATP + Tetradecanoate (n-C14:0) → AMP + Myristoyl-ACP (n-C14:0ACP) + Diphosphate in the cytosol. Acyl-[acyl-carrier-protein] synthetase (n-C14:0) (EC 6.2.1.20), encoded by ABUW_1589 or ABUW_3107. MetaNetX MNXR95138.
- H+ + Malonyl-[acyl-carrier protein] + Myristoyl-ACP (n-C14:0ACP) → 3-Oxohexadecanoyl-[acyl-carrier protein] + Acyl carrier protein + CO2 in the cytosol. 3-oxoacyl-[acyl-carrier-protein] synthase (n-C16:0) (EC 2.3.1.86), encoded by ABUW_2717 or ABUW_3065. MetaNetX MNXR94959.
- Acyl carrier protein + ATP + Tetradecenoate (n-C14:1) → AMP + Diphosphate + Cis-tetradec-7-enoyl-[acyl-carrier protein] (n-C14:1) in the cytosol. Acyl-[acyl-carrier-protein] synthetase  (n-C14:1) (EC 6.2.1.20), encoded by ABUW_1589 or ABUW_3107. MetaNetX MNXR95141.
- H+ + Malonyl-[acyl-carrier protein] + Cis-tetradec-7-enoyl-[acyl-carrier protein] (n-C14:1) → 3-oxo-cis-palm-9-eoyl-[acyl-carrier protein] + Acyl carrier protein + CO2 in the cytosol. 3-oxoacyl-[acyl-carrier-protein] synthase (n-C16:1) (EC 2.3.1.41), encoded by ABUW_2717 or ABUW_3065. MetaNetX MNXR94960.
- 3-oxo-cis-palm-9-eoyl-[acyl-carrier protein] + H+ + Nicotinamide adenine dinucleotide phosphate - reduced → (R)-3-hydroxy-cis-palm-9-eoyl-[acyl-carrier protein] + Nicotinamide adenine dinucleotide phosphate in the cytosol. 3-oxoacyl-[acyl-carrier-protein] reductase (n-C16:1) (EC 1.1.1.100), encoded by ABUW_2930 or ABUW_1967 or ABUW_1863 or ABUW_2413 or ABUW_3108. MetaNetX MNXR94947.
- (R)-3-hydroxy-cis-palm-9-eoyl-[acyl-carrier protein] → H2O + Trans-3-cis-9-palmitoleoyl-[acyl-carrier protein] in the cytosol. 3-hydroxyacyl-[acyl-carrier-protein] dehydratase (n-C16:1) (EC 4.2.1.61), encoded by ABUW_1744. MetaNetX MNXR94882.
- H+ + Nicotinamide adenine dinucleotide - reduced + Trans-3-cis-9-palmitoleoyl-[acyl-carrier protein] → Cis-hexadec-9-enoyl-[acyl-carrier protein] (n-C16:1) + Nicotinamide adenine dinucleotide in the cytosol. Enoyl-[acyl-carrier-protein] reductase (NADH) (n-C16:1) (EC 1.3.1.9), encoded by ABUW_2474 or ABUW_3365. MetaNetX MNXR97857.
- H+ + Cis-hexadec-9-enoyl-[acyl-carrier protein] (n-C16:1) + Malonyl-[acyl-carrier protein] → 3-oxo-cis-vacc-11-enoyl-[acyl-carrier protein] + Acyl carrier protein + CO2 in the cytosol. 3-oxoacyl-[acyl-carrier-protein] synthase (n-C18:1) (EC 2.3.1.179), encoded by ABUW_2717 or ABUW_3065. MetaNetX MNXR94962.
- 3-oxo-cis-vacc-11-enoyl-[acyl-carrier protein] + H+ + Nicotinamide adenine dinucleotide phosphate - reduced → (R)-3-hydroxy-cis-vacc-11-enoyl-[acyl-carrier protein] + Nicotinamide adenine dinucleotide phosphate in the cytosol. 3-oxoacyl-[acyl-carrier-protein] reductase (n-C18:1) (EC 1.1.1.100), encoded by ABUW_2930 or ABUW_1967 or ABUW_1863 or ABUW_2413 or ABUW_3108. MetaNetX MNXR94949.
- (R)-3-hydroxy-cis-vacc-11-enoyl-[acyl-carrier protein] → H2O + Trans-3-cis-11-vacceoyl-[acyl-carrier protein] in the cytosol. 3-hydroxyacyl-[acyl-carrier-protein] dehydratase (n-C18:1) (EC 4.2.1.61), encoded by ABUW_1744. MetaNetX MNXR94884.
- H+ + Nicotinamide adenine dinucleotide - reduced + Trans-3-cis-11-vacceoyl-[acyl-carrier protein] → Nicotinamide adenine dinucleotide + Cis-octadec-11-enoyl-[acyl-carrier protein] (n-C18:1) in the cytosol. Enoyl-[acyl-carrier-protein] reductase (NADH) (n-C18:1) (EC 1.3.1.9), encoded by ABUW_2474 or ABUW_3365. MetaNetX MNXR97861.
- H+ + Cis-octadec-11-enoyl-[acyl-carrier protein] (n-C18:1) + Phosphate → Acyl carrier protein + Octadecanoyl-phosphate (n-C18:1) in the cytosol. Acyl-(acyl carrier protein):phosphate acyltransferase (C18:1), encoded by ABUW_3107. MetaNetX MNXR95401.
- Acyl carrier protein + ATP + Hexadecanoate (n-C16:0) → AMP + Palmitoyl-ACP (n-C16:0ACP) + Diphosphate in the cytosol. Acyl-[acyl-carrier-protein] synthetase  (n-C16:0) (EC 6.2.1.20), encoded by ABUW_1589 or ABUW_3107. MetaNetX MNXR95142.
- H+ + Malonyl-[acyl-carrier protein] + Palmitoyl-ACP (n-C16:0ACP) → 3-Oxooctadecanoyl-[acyl-carrier protein] + Acyl carrier protein + CO2 in the cytosol. 3-oxoacyl-[acyl-carrier-protein] synthase (n-C18:0) (EC 2.3.1.41), encoded by ABUW_2717 or ABUW_3065. MetaNetX MNXR94961.
- 3-Oxooctadecanoyl-[acyl-carrier protein] + H+ + Nicotinamide adenine dinucleotide phosphate - reduced ⇌ (R)-3-Hydroxyoctadecanoyl-[acyl-carrier protein] + Nicotinamide adenine dinucleotide phosphate in the cytosol. 3-oxoacyl-[acyl-carrier-protein] reductase (n-C18:0) (EC 1.1.1.100), encoded by ABUW_2930 or ABUW_1967 or ABUW_1863 or ABUW_2413 or ABUW_3108. MetaNetX MNXR94948.
- Acyl carrier protein + ATP + Hexadecenoate (n-C16:1) → AMP + Cis-hexadec-9-enoyl-[acyl-carrier protein] (n-C16:1) + Diphosphate in the cytosol. Acyl-[acyl-carrier-protein] synthetase  (n-C16:1), encoded by ABUW_1589 or ABUW_3107. MetaNetX MNXR95143.
- H+ + Cis-hexadec-9-enoyl-[acyl-carrier protein] (n-C16:1) + Phosphate → Acyl carrier protein + Hexadecanoyl-phosphate (n-C16:1) in the cytosol. Acyl-(acyl carrier protein):phosphate acyltransferase (C16:1), encoded by ABUW_3107. MetaNetX MNXR95399.
- Acyl carrier protein + ATP + Octadecenoate (n-C18:1) → AMP + Cis-octadec-11-enoyl-[acyl-carrier protein] (n-C18:1) + Diphosphate in the cytosol. Acyl-[acyl-carrier-protein] synthetase  (n-C18:1), encoded by ABUW_1589 or ABUW_3107. MetaNetX MNXR95144.
- 1-octadec-11-enoyl-sn-glycerol 3-phosphate + Cis-octadec-11-enoyl-[acyl-carrier protein] (n-C18:1) → Acyl carrier protein + 1,2-dioctadec-11-enoyl-sn-glycerol 3-phosphate in the cytosol. 1-octadec-7-enoyl-sn-glycerol 3-phosphate O-acyltransferase (n-C18:1) (EC 2.3.1.51), encoded by ABUW_0502. MetaNetX MNXR95567.
- Acyl carrier protein + ATP + Octadecanoate (n-C18:0) → AMP + Octadecanoyl-ACP (n-C18:0ACP) + Diphosphate in the cytosol. Acyl-[acyl-carrier-protein] synthetase  (n-C18:0) (EC 6.2.1.20), encoded by ABUW_1589 or ABUW_3107. MetaNetX MNXR95145.
- H+ + Octadecanoyl-ACP (n-C18:0ACP) + Phosphate → Acyl carrier protein + Octadecanoyl-phosphate (n-C18:0) in the cytosol. Acyl-(acyl carrier protein):phosphate acyltransferase (C18:0), encoded by ABUW_3107. MetaNetX MNXR95400.
- Acyl carrier protein + ATP + Dodecanoate (n-C12:0) → AMP + Dodecanoyl-ACP (n-C12:0ACP) + Diphosphate in the cytosol. Acyl-[acyl-carrier-protein] synthetase  (n-C12:0) (EC 6.2.1.), encoded by ABUW_1589 or ABUW_3107. MetaNetX MNXR95146.
- Dodecanoyl-ACP (n-C12:0ACP) + H+ + Malonyl-[acyl-carrier protein] → 3-Oxotetradecanoyl-[acyl-carrier protein] + Acyl carrier protein + CO2 in the cytosol. 3-oxoacyl-[acyl-carrier-protein] synthase (n-C14:0) (EC 2.3.1.86), encoded by ABUW_2717 or ABUW_3065. MetaNetX MNXR94957.
- Acyl carrier protein + ATP + Decanoate (n-C10:0) → AMP + Decanoyl-ACP (n-C10:0ACP) + Diphosphate in the cytosol. Acyl-[acyl-carrier-protein] synthetase  (n-C10:0) (EC 6.2.1.20), encoded by ABUW_1589 or ABUW_3107. MetaNetX MNXR95147.
- Decanoyl-ACP (n-C10:0ACP) + H+ + Malonyl-[acyl-carrier protein] → 3-Oxododecanoyl-[acyl-carrier protein] + Acyl carrier protein + CO2 in the cytosol. 3-oxoacyl-[acyl-carrier-protein] synthase (n-C12:0) (EC 2.3.1.86), encoded by ABUW_2717 or ABUW_3065. MetaNetX MNXR94955.
- Acyl carrier protein + ATP + Octanoate (n-C8:0) → AMP + Octanoyl-ACP (n-C8:0ACP) + Diphosphate in the cytosol. Acyl-[acyl-carrier-protein] synthetase  (n-C8:0) (EC 6.2.1.), encoded by ABUW_1589 or ABUW_3107. MetaNetX MNXR95148.
- H+ + Malonyl-[acyl-carrier protein] + Octanoyl-ACP (n-C8:0ACP) → 3-Oxodecanoyl-[acyl-carrier protein] + Acyl carrier protein + CO2 in the cytosol. 3-oxoacyl-[acyl-carrier-protein] synthase (n-C10:0) (EC 2.3.1.86), encoded by ABUW_2717 or ABUW_3065. MetaNetX MNXR94954.
- Acyl carrier protein + Arachidyl coenzyme A ⇌ Coenzyme A + Eicosanoyl-ACP (n-C20:0) in the cytosol. ARACHTA, no gene assigned. MetaNetX MNXR95920.
- 14 H+ + 2 Malonyl-CoA + 2 (S)-Methylmalonyl-CoA + 10 Nicotinamide adenine dinucleotide phosphate - reduced + Eicosanoyl-ACP (n-C20:0) → 2 CO2 + 4 Coenzyme A + 5 H2O + 10 Nicotinamide adenine dinucleotide phosphate + Phthiocerol precursor bound ACP in the cytosol. PREPTHS, encoded by ABUW_3771. MetaNetX MNXR103162.
- H2O + Phthiocerol precursor bound ACP → Acyl carrier protein + H+ + Phthiocerol precursor in the cytosol. PREPHACPH, no gene assigned. MetaNetX MNXR103160.
- Acyl carrier protein + Phthiocerol precursor bound coenzyme A ⇌ Coenzyme A + Phthiocerol precursor bound ACP in the cytosol. PREPTTA, no gene assigned. MetaNetX MNXR103164.
- ATP + Coenzyme A + Phthiocerol precursor → AMP + Diphosphate + Phthiocerol precursor bound coenzyme A in the cytosol. FACOALPREPH, encoded by ABUW_3773. MetaNetX MNXR99208.
- H+ + Phthiocerol precursor → CO2 + Phthiodolone in the cytosol. PHTHDLS, no gene assigned. MetaNetX MNXR102645.
- S-Adenosyl-L-methionine + Nicotinamide adenine dinucleotide phosphate - reduced + Phthiodolone → S-Adenosyl-L-homocysteine + Nicotinamide adenine dinucleotide phosphate + Phthiocerol A in the cytosol. PHTHS, no gene assigned. MetaNetX MNXR102647.
- 2 H+ + 2 Tetra-methyl octacosanoate + Phthiocerol A → 2 H2O + Phthiocerol dimycocerosate A (Mtb) in the cytosol. PDIMAS, encoded by ABUW_3773. MetaNetX MNXR102431.
- H+ + Octanoyl-ACP (n-C8:0ACP) → Acyl carrier protein + Octanoate (protein bound) in the cytosol. Lipoyl(octanoyl) transferase, encoded by ABUW_0860. MetaNetX MNXR101089.
- [4Fe-4S] iron-sulfur cluster + 2 S-Adenosyl-L-methionine + H+ + Nicotinamide adenine dinucleotide + Octanoate (protein bound) → [2Fe-2S] iron-sulfur cluster + 2 5'-Deoxyadenosine + 2 Fe2+ + Lipoate (protein bound) + 2 L-Methionine + Nicotinamide adenine dinucleotide - reduced in the cytosol. Lipoate synthase, encoded by ABUW_1228. MetaNetX MNXR101090.
- [2Fe-2S] iron-sulfur cluster + S-Adenosyl-L-methionine + Dethiobiotin → [2Fe-1S] desulfurated iron-sulfur cluster + Biotin + 5'-Deoxyadenosine + H+ + L-Methionine in the cytosol. Biotin synthase, encoded by ABUW_2307. MetaNetX MNXR96344.
- [2Fe-1S] desulfurated iron-sulfur cluster + IscS with bound sulfur + IscU scaffold protein → 4 H+ + IscS sulfur acceptor protein + IscU with bound [2Fe-2S] cluster in the cytosol. ISC [2Fe-2S] regeneration, encoded by ABUW_2202 and ABUW_2203. MetaNetX MNXR100766.
- L-Cysteine + IscS sulfur acceptor protein → L-Alanine + IscS with bound sulfur in the cytosol. ISC Cysteine desulfuration, encoded by ABUW_2202. MetaNetX MNXR100790.
- 2-Oxoglutarate + L-Alanine ⇌ L-Glutamate + Pyruvate in the cytosol. L-alanine transaminase (EC 2.6.1.2), encoded by ABUW_0045 or ABUW_2357.
- ATP + L-Glutamate + Putrescine → ADP + Gamma-glutamyl-putrescine + H+ + Phosphate in the cytosol. Gamma glutamyl putrescine synthase (EC 6.3.1.11), encoded by ABUW_1586. MetaNetX MNXR100132.
- Gamma-glutamyl-putrescine + H2O + O2 → Gamma-glutamyl-gamma-butyraldehyde + Hydrogen peroxide + Ammonium in the cytosol. Gamma glutamyl putrescine oxidase, encoded by ABUW_2807. MetaNetX MNXR100131.
- L-Glutamate + N-Succinyl-2-L-amino-6-oxoheptanedioate → 2-Oxoglutarate + N-Succinyl-LL-2,6-diaminoheptanedioate in the cytosol. Succinyldiaminopimelate transaminase (EC 2.6.1.17), encoded by ABUW_0351.
- 2-Oxoglutarate + H+ + Lipoamide ⇌ CO2 + S Succinyldihydrolipoamide in the cytosol. Oxoglutarate dehydrogenase (lipoamide) (EC 1.2.4.2), encoded by ABUW_0872. MetaNetX MNXR95657.
- Coenzyme A + S Succinyldihydrolipoamide → Succinyl-CoA + Dihydrolipoamide in the cytosol. Oxoglutarate dehydrogenase (dihydrolipoamide S-succinyltransferase) (EC 2.3.1.61), encoded by ABUW_0873. MetaNetX MNXR95656.
- Coenzyme A + S-Acetyldihydrolipoamide ⇌ Acetyl-CoA + Dihydrolipoamide in the cytosol. Pyruvate dehydrogenase (dihydrolipoamide) reversible (EC 2.3.1.12, 2.3.1.168), no gene assigned. MetaNetX MNXR102430.
- Acetyl-CoA + Hexanoyl-CoA (n-C6:0CoA) ⇌ 3-Oxooctanoyl-CoA + Coenzyme A in the cytosol. Acetyl-CoA C-acyltransferase (hexanoyl-CoA) (r) (EC 2.3.1.9), encoded by ABUW_1674 or ABUW_0638 or ABUW_0647 or ABUW_3573. MetaNetX MNXR95197.
- 3-Oxooctanoyl-CoA + Coenzyme A → Acetyl-CoA + Hexanoyl-CoA (n-C6:0CoA) in the cytosol. 3-ketoacyl-CoA thiolase (EC 2.3.1.9), encoded by ABUW_1674 or ABUW_3573.
- 3-Oxooctadecanoyl-CoA + Coenzyme A ⇌ Acetyl-CoA + Palmitoyl-CoA (n-C16:0CoA) in the cytosol. Acetyl-CoA acyltransferase (hexadecanoyl-CoA), (r), encoded by ABUW_1674 or ABUW_0638 or ABUW_0647 or ABUW_3573. Rhea 35279, 35280; MetaNetX MNXR95204.
- Acetyl-CoA + Butyrate (n-C4:0) → Acetate + Butanoyl-CoA in the cytosol. Acetyl-CoA:butyrate-CoA transferase (EC 2.8.3.8), encoded by ABUW_1874. MetaNetX MNXR96217.
- Butanoyl-CoA + Flavin adenine dinucleotide oxidized + H2O + Nicotinamide adenine dinucleotide → Acetoacetyl-CoA + Flavin adenine dinucleotide reduced + H+ + Nicotinamide adenine dinucleotide - reduced in the cytosol. Fatty acid oxidation (Butanoyl-CoA ), encoded by ABUW_1227. MetaNetX MNXR99260.
- Acetoacetyl-CoA + Acetyl-CoA + H2O → Coenzyme A + H+ + Hydroxymethylglutaryl CoA C27H39N7O20P3S in the cytosol. Hydroxymethylglutaryl CoA synthase (ir) (EC 2.3.3.10), no gene assigned.
- Hydroxymethylglutaryl CoA C27H39N7O20P3S → Acetoacetate + Acetyl-CoA in the cytosol. Hydroxymethylglutaryl-CoA lyase (EC 4.1.3.4), encoded by ABUW_2456 or ABUW_2506. MetaNetX MNXR100662.
- Acetyl-CoA + D-Glucosamine 1-phosphate → N-Acetyl-D-glucosamine 1-phosphate + Coenzyme A + H+ in the cytosol. Glucosamine-1-phosphate N-acetyltransferase (EC 2.3.1.157, 2.3.1.4), encoded by ABUW_0090 or ABUW_0891. MetaNetX MNXR99841.
- N-Acetyl-D-glucosamine 1-phosphate + H+ + UTP → Diphosphate + UDP-N-acetyl-D-glucosamine in the cytosol. UDP-N-acetylglucosamine diphosphorylase (EC 2.7.7.23), encoded by ABUW_0090 or ABUW_0891. MetaNetX MNXR105033.
- Acetyl-CoA + Hexanoate (n-C6:0) → Acetate + Hexanoyl-CoA (n-C6:0CoA) in the cytosol. Acetyl-CoA:hexanoate-CoA transferase (EC 2.8.3.8), encoded by ABUW_1874. MetaNetX MNXR100751.
- Flavin adenine dinucleotide oxidized + Hexanoyl-CoA (n-C6:0CoA) ⇌ Flavin adenine dinucleotide reduced + Trans-Hex-2-enoyl-CoA in the cytosol. Acyl-CoA dehydrogenase (hexanoyl-CoA) (EC 1.3.99.3), encoded by ABUW_2467 or ABUW_2194 or ABUW_1227 or ABUW_0606 or ABUW_2193 or ABUW_2460 or ABUW_3780. MetaNetX MNXR95303.
- H+ + Trans-Hex-2-enoyl-CoA + Nicotinamide adenine dinucleotide - reduced → Hexanoyl-CoA (n-C6:0CoA) + Nicotinamide adenine dinucleotide in the cytosol. Acyl-CoA dehydrogenase (hexanoyl-CoA) (EC 1.3.1.44), encoded by ABUW_2467 or ABUW_0434 or ABUW_1227 or ABUW_3487. MetaNetX MNXR95308.
- H2O + Hexanoyl-CoA (n-C6:0CoA) → Coenzyme A + H+ + Hexanoate (n-C6:0) in the cytosol. Fatty-acid-CoA thioesterase (hexanoate), encoded by ABUW_0396. MetaNetX MNXR99139.
- Acetyl-CoA + 23 H+ + 8 Malonyl-CoA + 16 Nicotinamide adenine dinucleotide phosphate - reduced → 8 CO2 + 9 Coenzyme A + 7 H2O + 16 Nicotinamide adenine dinucleotide phosphate + Octadecanoate (n-C18:0) in the cytosol. B-ketoacyl synthetase (octadecanoate) (EC 2.3.1.41), encoded by ABUW_2396 and ABUW_2413. MetaNetX MNXR100911.
- 2-Acyl-sn-glycero-3-phosphoethanolamine (n-C18:0) + ATP + Octadecanoate (n-C18:0) → AMP + Phosphatidylethanolamine (dioctadecanoyl, n-C18:0) + Diphosphate in the cytosol. 2-acyl-glycerophospho-ethanolamine acyltransferase (n-C18:0) (EC 2.3.1.40), encoded by ABUW_1589. MetaNetX MNXR94762.
- 2-Acyl-sn-glycero-3-phosphoglycerol (n-C18:0) + ATP + Octadecanoate (n-C18:0) → AMP + Phosphatidylglycerol (dioctadecanoyl, n-C18:0) + Diphosphate in the cytosol. 2-acyl-glycerophospho-glycerol acyltransferase (n-C18:0), encoded by ABUW_1589. MetaNetX MNXR94776.
- ATP + Coenzyme A + Octadecanoate (n-C18:0) → AMP + Diphosphate + Stearoyl-CoA (n-C18:0CoA) in the cytosol. Fatty acid  CoA ligase  octadecanoate (EC 6.2.1.3), encoded by ABUW_3773. Rhea 33615, 33616; MetaNetX MNXR99164.
- Flavin adenine dinucleotide oxidized + Stearoyl-CoA (n-C18:0CoA) ⇌ Flavin adenine dinucleotide reduced + Trans-Octadec-2-enoyl-CoA in the cytosol. Acyl-CoA dehydrogenase (octadecanoyl-CoA), encoded by ABUW_2460 or ABUW_2193 or ABUW_0606 or ABUW_1227 or ABUW_2194 or ABUW_2467. Rhea 40843, 40844; MetaNetX MNXR95317.
- Octadecenoyl-CoA (n-C18:1CoA) ⇌ Trans-Octadec-2-enoyl-CoA in the cytosol. 3-cis-2-trans-enoyl-CoA isomerase (EC 5.3.3.8), encoded by ABUW_0488 or ABUW_0681. MetaNetX MNXR96942.
- (S)-3-Hydroxyoctadecanoyl-CoA ⇌ H2O + Trans-Octadec-2-enoyl-CoA in the cytosol. 3-hydroxyacyl-CoA dehydratase (3-hydroxyoctadecanoyl-CoA) (EC 4.2.1.134, 4.2.1.17), encoded by ABUW_0488. MetaNetX MNXR97893.
- H+ + Nicotinamide adenine dinucleotide phosphate - reduced + O2 + Stearoyl-CoA (n-C18:0CoA) → 2 H2O + Nicotinamide adenine dinucleotide phosphate + Octadecenoyl-CoA (n-C18:1CoA) in the cytosol. Stearoyl CoA desaturase  n C180CoA   n C181CoA (EC 1.14.19.1), encoded by ABUW_0611. MetaNetX MNXR97240.
- H2O + Octadecenoyl-CoA (n-C18:1CoA) → Coenzyme A + H+ + Octadecenoate (n-C18:1) in the cytosol. Fatty-acid-CoA thioesterase (octadecenoate), encoded by ABUW_0396. MetaNetX MNXR99134.
- 2-Acyl-sn-glycero-3-phosphoethanolamine (n-C18:1) + ATP + Octadecenoate (n-C18:1) → AMP + Phosphatidylethanolamine (dioctadec-11-enoyl, n-C18:1) + Diphosphate in the cytosol. 2-acyl-glycerophospho-ethanolamine acyltransferase (n-C18:1), encoded by ABUW_1589. MetaNetX MNXR94763.
- 2-Acyl-sn-glycero-3-phosphoglycerol (n-C18:1) + ATP + Octadecenoate (n-C18:1) → AMP + Phosphatidylglycerol (dioctadec-11-enoyl, n-C18:1) + Diphosphate in the cytosol. 2-acyl-glycerophospho-glycerol acyltransferase (n-C18:1), encoded by ABUW_1589. MetaNetX MNXR94777.
- ATP + Coenzyme A + Octadecenoate (n-C18:1) → AMP + Octadecenoyl-CoA (n-C18:1CoA) + Diphosphate in the cytosol. Fatty acid  CoA ligase  octadecenoate, encoded by ABUW_2450 or ABUW_3773. MetaNetX MNXR99168.
- ATP + 9 Coenzyme A + 7 Flavin adenine dinucleotide oxidized + 8 H2O + 8 Nicotinamide adenine dinucleotide + Octadecenoate (n-C18:1) → 9 Acetyl-CoA + AMP + 7 Flavin adenine dinucleotide reduced + 8 H+ + 8 Nicotinamide adenine dinucleotide - reduced + Diphosphate in the cytosol. FAO10, encoded by ABUW_0637 and ABUW_0638. MetaNetX MNXR99246.
- Acetyl-CoA + 22 H+ + 8 Malonyl-CoA + 15 Nicotinamide adenine dinucleotide phosphate - reduced → 8 CO2 + 9 Coenzyme A + 7 H2O + 15 Nicotinamide adenine dinucleotide phosphate + Octadecenoate (n-C18:1) in the cytosol. B-ketoacyl synthetase (n-C18:1), encoded by ABUW_2396 and ABUW_2413. MetaNetX MNXR100915.
- Acetyl-CoA + 17 H+ + 6 Malonyl-CoA + 12 Nicotinamide adenine dinucleotide phosphate - reduced → 6 CO2 + 7 Coenzyme A + 5 H2O + 12 Nicotinamide adenine dinucleotide phosphate + Tetradecanoate (n-C14:0) in the cytosol. B-ketoacyl synthetase (n-C14:0) (EC 2.3.1.41), encoded by ABUW_2396 and ABUW_2413. MetaNetX MNXR100917.
- 2-Acyl-sn-glycero-3-phosphoethanolamine (n-C14:0) + ATP + Tetradecanoate (n-C14:0) → AMP + Phosphatidylethanolamine (ditetradecanoyl, n-C14:0) + Diphosphate in the cytosol. 2-acyl-glycerophospho-ethanolamine acyltransferase (n-C14:0), encoded by ABUW_1589. MetaNetX MNXR94758.
- 2-Acyl-sn-glycero-3-phosphoglycerol (n-C14:0) + ATP + Tetradecanoate (n-C14:0) → AMP + Phosphatidylglycerol (ditetradecanoyl, n-C14:0) + Diphosphate in the cytosol. 2-acyl-glycerophospho-glycerol acyltransferase (n-C14:0), encoded by ABUW_1589. MetaNetX MNXR94772.
- ATP + Coenzyme A + Tetradecanoate (n-C14:0) → AMP + Diphosphate + Tetradecanoyl-CoA (n-C14:0CoA) in the cytosol. Fatty acid  CoA ligase  tetradecanoate, encoded by ABUW_2450 or ABUW_3773. MetaNetX MNXR99145.
- H2O + Tetradecanoyl-CoA (n-C14:0CoA) → Coenzyme A + H+ + Tetradecanoate (n-C14:0) in the cytosol. Fatty-acid-CoA thioesterase (tetradecanoate) (EC 3.1.2.2), encoded by ABUW_0396 or ABUW_2966. MetaNetX MNXR99129.
- ATP + 7 Coenzyme A + 6 Flavin adenine dinucleotide oxidized + 6 H2O + 6 Nicotinamide adenine dinucleotide + Tetradecanoate (n-C14:0) → 7 Acetyl-CoA + AMP + 6 Flavin adenine dinucleotide reduced + 6 H+ + 6 Nicotinamide adenine dinucleotide - reduced + Diphosphate in the cytosol. Fatty acid oxidation (tetradecanoate), encoded by (ABUW_0637 and ABUW_0638) or (ABUW_3573 and ABUW_1227 and ABUW_3689). MetaNetX MNXR99245.
- Acetyl-CoA + 19 H+ + 7 Malonyl-CoA + 13 Nicotinamide adenine dinucleotide phosphate - reduced → 7 CO2 + 8 Coenzyme A + 6 H2O + Hexadecenoate (n-C16:1) + 13 Nicotinamide adenine dinucleotide phosphate in the cytosol. B-ketoacyl synthetase (n-C16:1), encoded by ABUW_2396 and ABUW_2413. MetaNetX MNXR100923.
- 2-Acyl-sn-glycero-3-phosphoethanolamine (n-C16:1) + ATP + Hexadecenoate (n-C16:1) → AMP + Phosphatidylethanolamine (dihexadec-9enoyl, n-C16:1) + Diphosphate in the cytosol. 2-acyl-glycerophospho-ethanolamine acyltransferase (n-C16:1), encoded by ABUW_1589. MetaNetX MNXR94761.
- 2-Acyl-sn-glycero-3-phosphoglycerol (n-C16:1) + ATP + Hexadecenoate (n-C16:1) → AMP + Phosphatidylglycerol (dihexadec-9-enoyl, n-C16:1) + Diphosphate in the cytosol. 2-acyl-glycerophospho-glycerol acyltransferase (n-C16:1), encoded by ABUW_1589. MetaNetX MNXR94775.
- ATP + Coenzyme A + Hexadecenoate (n-C16:1) → AMP + Hexadecenoyl-CoA (n-C16:1CoA) + Diphosphate in the cytosol. Fatty acid  CoA ligase  hexadecenoate, encoded by ABUW_2450 or ABUW_3773. MetaNetX MNXR99156.
- Hexadecenoyl-CoA (n-C16:1CoA) ⇌ Trans-Hexadec-2-enoyl-CoA in the cytosol. 3-cis-2-trans-enoyl-CoA isomerase (EC 5.3.3.8), encoded by ABUW_0488 or ABUW_0681. MetaNetX MNXR96941.
- H2O + Hexadecenoyl-CoA (n-C16:1CoA) → Coenzyme A + H+ + Hexadecenoate (n-C16:1) in the cytosol. Fatty-acid-CoA thioesterase (hexadecenoate), encoded by ABUW_0396 or ABUW_2966. MetaNetX MNXR99132.
- ATP + 8 Coenzyme A + 6 Flavin adenine dinucleotide oxidized + 7 H2O + Hexadecenoate (n-C16:1) + 7 Nicotinamide adenine dinucleotide → 8 Acetyl-CoA + AMP + 6 Flavin adenine dinucleotide reduced + 7 H+ + 7 Nicotinamide adenine dinucleotide - reduced + Diphosphate in the cytosol. FAO11, encoded by ABUW_0637 and ABUW_0638. MetaNetX MNXR99247.
- Acetyl-CoA + 20 H+ + 7 Malonyl-CoA + 14 Nicotinamide adenine dinucleotide phosphate - reduced → 7 CO2 + 8 Coenzyme A + 6 H2O + Hexadecanoate (n-C16:0) + 14 Nicotinamide adenine dinucleotide phosphate in the cytosol. B-ketoacyl synthetase (palmitate, n-C16:0) (EC 2.3.1.85, 2.3.1.41), encoded by ABUW_2396 and ABUW_2413. MetaNetX MNXR100924.
- 2-Acyl-sn-glycero-3-phosphoethanolamine (n-C16:0) + ATP + Hexadecanoate (n-C16:0) → AMP + Phosphatidylethanolamine (dihexadecanoyl, n-C16:0) + Diphosphate in the cytosol. 2-acyl-glycerophospho-ethanolamine acyltransferase (n-C16:0) (EC 2.3.1.40), encoded by ABUW_1589. MetaNetX MNXR94760.
- 2-Acyl-sn-glycero-3-phosphoglycerol (n-C16:0) + ATP + Hexadecanoate (n-C16:0) → AMP + Phosphatidylglycerol (dihexadecanoyl, n-C16:0) + Diphosphate in the cytosol. 2-acyl-glycerophospho-glycerol acyltransferase (n-C16:0), encoded by ABUW_1589. MetaNetX MNXR94774.
- ATP + 8 Coenzyme A + 7 Flavin adenine dinucleotide oxidized + 7 H2O + Hexadecanoate (n-C16:0) + 7 Nicotinamide adenine dinucleotide → 8 Acetyl-CoA + AMP + 7 Flavin adenine dinucleotide reduced + 7 H+ + 7 Nicotinamide adenine dinucleotide - reduced + Diphosphate in the cytosol. Fatty acid oxidation (n-C16:0), encoded by (ABUW_0637 and ABUW_0638) or (ABUW_3573 and ABUW_1227 and ABUW_3689). MetaNetX MNXR99257.
- Coenzyme A + Pyruvate + Ferredoxin (oxidized form 4:2) ⇌ Acetyl-CoA + CO2 + H+ + Ferredoxin (reduced form 4:2) in the cytosol. Pyruvate synthase, no gene assigned.
- CO2 + H+ + Ferredoxin (reduced form 4:2) → Formate + Ferredoxin (oxidized form 4:2) in the cytosol. Formate Dehydrogenase(Ferredoxin dependent), encoded by ABUW_1708. MetaNetX MNXR99484.
- 2 S-Adenosyl-L-methionine + Coproporphyrinogen III + 2 Nicotinamide adenine dinucleotide phosphate - reduced + 2 Ferredoxin (oxidized form 4:2) → 2 CO2 + 2 5'-Deoxyadenosine + 2 H+ + 2 L-Methionine + 2 Nicotinamide adenine dinucleotide phosphate + Protoporphyrinogen IX + 2 Ferredoxin (reduced form 4:2) in the cytosol. Oxygen Independent coproporphyrinogen-III oxidase, encoded by ABUW_0684.
- 5'-Deoxyadenosine + H2O → 5'-deoxyribose + Adenine in the cytosol. 5'-deoxyadenosine nuclosidase, encoded by ABUW_3859. Rhea 29859, 29860; MetaNetX MNXR95069.
- Coenzyme A + Phenylpyruvate + Ferredoxin (oxidized form 4:2) ⇌ CO2 + H+ + Phenylacetyl-CoA + Ferredoxin (reduced form 4:2) in the cytosol. Indolepyruvate ferredoxin oxidoreductase (phenylpyvurate), no gene assigned. MetaNetX MNXR143169.
- 16 ATP + 16 H2O + 4 Ferredoxin (reduced form 4:2) + Nitrogen → 16 ADP + 6 H+ + H2 + 2 Ammonium + 16 Phosphate + 4 Ferredoxin (oxidized form 4:2) in the cytosol. Nitrogenase, encoded by ABUW_3761.
- 4-Methyl-2-oxopentanoate + Coenzyme A + Ferredoxin (oxidized form 4:2) ⇌ CO2 + H+ + Isovaleryl-CoA + Ferredoxin (reduced form 4:2) in the cytosol. 4-methyl-2-oxopentaoate dehydrogenase (ferredoxin), no gene assigned. MetaNetX MNXR105214.
- 3-Methyl-2-oxobutanoate + Coenzyme A + Ferredoxin (oxidized form 4:2) ⇌ CO2 + H+ + Isobutyryl-CoA + Ferredoxin (reduced form 4:2) in the cytosol. 3-methyl-2-oxobutanoate dehydrogenase (ferredoxin), no gene assigned. MetaNetX MNXR105215.
- O2 + 2 Isobutyryl-CoA → 2 H2O + 2 2-Methylprop-2-enoyl-CoA in the cytosol. Acyl CoA dehydrogenase  isobutyryl CoA (EC 1.3.99.2), encoded by ABUW_2386 or ABUW_2467. MetaNetX MNXR95362.
- H2 + O2 + Phenylacetyl-CoA → 1,2-Dihydroxy-1,2-dihydrophenylacetyl-CoA in the cytosol. Phenylacetyl-CoA oxygenase/reductase, encoded by (ABUW_2533 and ABUW_2531 and ABUW_2532 and ABUW_2534) or (ABUW_2531 and ABUW_2535) or (ABUW_3615 and ABUW_3616) or (ABUW_2534 and ABUW_2532 and ABUW_2531 and ABUW_2533 and ABUW_2535). MetaNetX MNXR102613.
- Coenzyme A + 2 H2O + 1,2-Dihydroxy-1,2-dihydrophenylacetyl-CoA → (3S)-3-Hydroxyadipyl-CoA + Acetyl-CoA + H+ + H2 in the cytosol. 1,2-Dihydroxy-1,2-dihydrophenylacetyl-CoA Hydratase/Isomerase/Ketothiolase complex, encoded by (ABUW_2529 and ABUW_1872 and ABUW_2536) or (ABUW_2529 and ABUW_2527 and ABUW_2536). MetaNetX MNXR97429.
- 2,3-dehydroadipyl-CoA + H2O ⇌ (3S)-3-Hydroxyadipyl-CoA in the cytosol. 2,3-dehydroadipyl-CoA hydratase (EC 4.2.1.17), encoded by ABUW_2530. Rhea 34863, 34864; MetaNetX MNXR97357.
- H+ + Nicotinamide adenine dinucleotide phosphate - reduced + O2 + Phenylacetyl-CoA → H2O + Nicotinamide adenine dinucleotide phosphate + Ring 1,2-epoxyphenylacetyl-CoA in the cytosol. Ring 1,2-phenylacetyl-CoA epoxidase (NADPH), encoded by (ABUW_2533 and ABUW_2531 and ABUW_2532 and ABUW_2534) or (ABUW_2534 and ABUW_2532 and ABUW_2531 and ABUW_2533 and ABUW_2535). MetaNetX MNXR102314.
- Ring 1,2-epoxyphenylacetyl-CoA ⇌ 2-oxepin-2(3H)-ylideneacetyl-CoA in the cytosol. Ring 1,2-epoxyphenylacetyl-CoA isomerase (oxepin-CoA forming), encoded by ABUW_2529. MetaNetX MNXR103993.
- 2-oxepin-2(3H)-ylideneacetyl-CoA + 2 H2O + Nicotinamide adenine dinucleotide phosphate → 3-oxo-5,6-dehydrosuberyl-CoA + 2 H+ + Nicotinamide adenine dinucleotide phosphate - reduced in the cytosol. Oxepin-CoA hydrolase/ 3-oxo-5,6-dehydrosuberyl-CoA semialdehyde dehydrogenase (NADP+), encoded by ABUW_2536. Rhea 34875, 34876; MetaNetX MNXR102240.